EC 1.14.11.12, gibberellin-44 dioxygenase (SABIO-RK enzyme)
Other names: (gibberellin-44),2-oxoglutarate:oxygen oxidoreductase; oxygenase, gibberellin A44 oxidase; (gibberellin-44), 2-oxoglutarate:oxygen oxidoreductase
Class: Oxidoreductases > Acting on paired donors with incorporation of molecular oxygen > With 2-oxoglutarate as one donor, and incorporation of one atom of oxygen into each donor

Reactions measured:
- O2 + 2-Oxoglutarate + Gibberellin A44 diacid <-> H2O + CO2 + Succinate + Gibberellin A19
- Gibberellin A19 <-> CO2 + Gibberellin A20
- O2 + 2-Oxoglutarate + Gibberellin A53 <-> CO2 + Succinate + Gibberellin A44 diacid
- O2 + 2-Oxoglutarate + Gibberellin A12 <-> CO2 + Succinate + Gibberellin A15
- O2 + 2-Oxoglutarate + Gibberellin A15 <-> H2O + CO2 + Succinate + Gibberellin A24
- Gibberellin A24 <-> CO2 + Gibberellin A9
- O2 + 2-Oxoglutarate + (Pro-Pro-Gly)10 <-> H2O + CO2 + Succinate + (Pro-4-hydroxy-Pro-Gly)10
- O2 + 2-Oxoglutarate + Procollagen L-proline <-> CO2 + Succinate + Procollagen trans-4-hydroxy-L-proline
- O2 + 2-Oxoadipate + Procollagen L-proline <-> CO2 + Glutarate + Procollagen trans-4-hydroxy-L-proline